ethylparaoxon
Macaca mulatta, Comparative Toxicogenomics Database, MeSH C121104

Ethylparaoxon results in decreased activity of protein:
- ACHE, BCHE (PMID 28693885)

Interactions in context:
- RS194B inhibits the reaction [ethylparaoxon results in decreased activity of ACHE protein] (PMID 28693885)
- RS194B inhibits the reaction [ethylparaoxon results in decreased activity of BCHE protein] (PMID 28693885)
